MNXR161308: Phospholipid: diacylglycerol acyltransferase (16:1(9Z)/20:5(5Z,8Z,11Z,14Z,17Z)/18:2(9Z,12Z))

Reaction: 1,2-Diacyl-sn-glycerol(16:1(9Z)/20:5(5Z,8Z,11Z,14Z,17Z)) (MNXM1091529) + Phosphatidylcholine(14:0/18:2(9Z,12Z)) (MNXM1093707) = 1-14:0-2-lysophosphatidylcholine (MNXM1091648) + Triacylglycerol (16:1(9Z)/20:5(5Z,8Z,11Z,14Z,17Z)/18:2(9Z,12Z)) (MNXM1094207)
Not balanced or not checked.
Compounds:
- 1,2-Diacyl-sn-glycerol(16:1(9Z)/20:5(5Z,8Z,11Z,14Z,17Z)) (MNXM1091529; biggM:12dgr1619Z205n3)
- Phosphatidylcholine(14:0/18:2(9Z,12Z)) (MNXM1093707; biggM:pc140182n6)
- 1-14:0-2-lysophosphatidylcholine (MNXM1091648; biggM:1agpc140)
- Triacylglycerol (16:1(9Z)/20:5(5Z,8Z,11Z,14Z,17Z)/18:2(9Z,12Z)) (MNXM1094207; biggM:tag1619Z205n3182n6)

The same reaction in each source database:
- BiGG PLDAGAT_HDE_EPA_LNA_PC_1_c (Phospholipid: diacylglycerol acyltransferase (16:1(9Z)/20:5(5Z,8Z,11Z,14Z,17Z)/18:2(9Z,12Z))): 1-14:0-2-lysophosphatidylcholine + Triacylglycerol (16:1(9Z)/20:5(5Z,8Z,11Z,14Z,17Z)/18:2(9Z,12Z)) = 1,2-Diacyl-sn-glycerol(16:1(9Z)/20:5(5Z,8Z,11Z,14Z,17Z)) + Phosphatidylcholine(14:0/18:2(9Z,12Z))
